# High affinity cAMP-specific and IBMX-insensitive 3',5'-cyclic phosphodiesterase 8A (gene PDE8A, UniProt O60658, HMDBP00575, locus 15q25.3)

Organism: Homo sapiens
EC: 3.1.4.53
Location: Cytoplasmic
General function: Involved in catalytic activity
Specific function: Hydrolyzes the second messenger cAMP, which is a key regulator of many important physiological processes. May be involved in maintaining basal levels of the cyclic nucleotide and/or in the cAMP regulation of germ cell development.
Domains: PAS (PF00989), PDEase_I (PF00233), Response_reg (PF00072)

## Reactions
Adenosine 3',5'-cyclic phosphate + Water = Adenosine monophosphate (experimental data)
Cyclic AMP + Water = Adenosine monophosphate (experimental data; R00191)
Cyclic GMP + Water = Guanosine monophosphate (experimental data; R01234)

## Associated metabolites
Cyclic AMP; Magnesium; Manganese; Adenosine monophosphate; Cyclic GMP; Guanosine monophosphate; Water; Ketotifen (PMID 1702263)

## Pathways
3',5'-cyclic AMP degradation; Morphine addiction (map05032); Purine metabolism (map00230)

## Gene Ontology
Biological process: regulation of transcription, DNA-dependent; intracellular signal transduction; cyclic nucleotide metabolic process; cAMP catabolic process
Cellular component: cytosol
Function: hydrolase activity, acting on ester bonds; catalytic activity; hydrolase activity; phosphoric ester hydrolase activity; molecular transducer activity; signal transducer activity; phosphoric diester hydrolase activity; cyclic-nucleotide phosphodiesterase activity; 3',5'-cyclic-nucleotide phosphodiesterase activity; two-component response regulator activity
Molecular function: metal ion binding; 3',5'-cyclic-AMP phosphodiesterase activity; 3',5'-cyclic-nucleotide phosphodiesterase activity; phosphorelay response regulator activity
Process: biological regulation; regulation of biological process; regulation of metabolic process; regulation of macromolecule metabolic process; regulation of gene expression; regulation of transcription; regulation of transcription, dna-dependent; regulation of cellular process; signal transduction; signaling process; signal transmission; two-component signal transduction system (phosphorelay)

## References
PMID 14702039, PMID 15489334, PMID 18669648, PMID 18691976, PMID 11738832, PMID 11371644, PMID 9618252, PMID 18983167